(GlcNAc)4 (Man)5 (Asn)1
KEGG glycan G04530

[Properties]
- Mass: 1623.5 (Asn)
- Composition: (GlcNAc)4 (Man)5 (Asn)1

[Cross-references]
- CCSD
- GlyTouCan: G84064AY
- JCGGDB: JCGG-STR031096
